Resveratrol (part 14 of 38)
Homo sapiens, Comparative Toxicogenomics Database, MeSH D000077185

- [[Resveratrol results in decreased expression of MTA1 protein] inhibits the reaction [MTA1 protein binds to HDAC1 protein]] which results in increased acetylation of and results in increased activity of TP53 protein (PMID 19810103)
- [Plant Extracts co-treated with Resveratrol] results in increased expression of HDAC2 mRNA (PMID 23557933)
- [Plant Extracts co-treated with Resveratrol] results in decreased expression of HDAC5 mRNA (PMID 23557933)
- Resveratrol inhibits the reaction [HDAC5 protein binds to SOD2 promoter] (PMID 26443543)
- [Plant Extracts co-treated with Resveratrol] results in decreased expression of HDAC7 mRNA (PMID 23557933)
- [Plant Extracts co-treated with Resveratrol] results in increased expression of HDAC8 mRNA (PMID 23557933)
- [Plant Extracts co-treated with Resveratrol] results in increased expression of HEATR1 mRNA (PMID 23557933)
- [Plant Extracts co-treated with Resveratrol] results in increased expression of HEATR3 mRNA (PMID 23557933)
- [Plant Extracts co-treated with Resveratrol] results in decreased expression of HEATR4 mRNA (PMID 23557933)
- [Plant Extracts co-treated with Resveratrol] results in increased expression of HEATR5A mRNA (PMID 23557933)
- [Plant Extracts co-treated with Resveratrol] results in increased expression of HECTD1 mRNA (PMID 23557933)
- [Plant Extracts co-treated with Resveratrol] results in increased expression of HECTD4 mRNA (PMID 23557933)
- [Plant Extracts co-treated with Resveratrol] results in decreased expression of HECW1 mRNA (PMID 23557933)
- [Coumestrol co-treated with Resveratrol] results in increased expression of HELLS mRNA (PMID 19167446)
- [Plant Extracts co-treated with Resveratrol] results in increased expression of HELQ mRNA (PMID 23557933)
- [Plant Extracts co-treated with Resveratrol] results in decreased expression of HELT mRNA (PMID 23557933)
- [Plant Extracts co-treated with Resveratrol] results in increased expression of HERC2P2 mRNA (PMID 23557933)
- [Plant Extracts co-treated with Resveratrol] results in increased expression of HERC2P4 mRNA (PMID 23557933)
- [Plant Extracts co-treated with Resveratrol] results in increased expression of HERC3 mRNA (PMID 23557933)
- [Plant Extracts co-treated with Resveratrol] results in decreased expression of HES5 mRNA (PMID 23557933)
- [Plant Extracts co-treated with Resveratrol] results in increased expression of HEXA mRNA (PMID 23557933)
- [Plant Extracts co-treated with Resveratrol] results in decreased expression of HGC6.3 mRNA (PMID 23557933)
- [Plant Extracts co-treated with Resveratrol] results in decreased expression of HHIPL1 mRNA (PMID 23557933)
- [Plant Extracts co-treated with Resveratrol] results in increased expression of HIBCH mRNA (PMID 23557933)
- [Plant Extracts co-treated with Resveratrol] results in decreased expression of HID1 mRNA (PMID 23557933)
- benzyloxycarbonylleucyl-leucyl-leucine aldehyde inhibits the reaction [Resveratrol inhibits the reaction [Oxygen deficiency results in increased expression of HIF1A protein]] (PMID 24975222)
- Resveratrol inhibits the reaction [2,2'-Dipyridyl results in increased expression of HIF1A protein] (PMID 18674879)
- Resveratrol inhibits the reaction [benzyloxycarbonylleucyl-leucyl-leucine aldehyde promotes the reaction [Oxygen deficiency results in increased expression of HIF1A protein]] (PMID 24975222)
- Resveratrol inhibits the reaction [cobaltous chloride results in increased expression of HIF1A protein] (PMID 25815440, 26174951)
- Resveratrol inhibits the reaction [Dinoprostone results in increased expression of and results in increased acetylation of HIF1A protein] (PMID 30409902)
- Resveratrol inhibits the reaction [IGF1 protein results in increased expression of HIF1A protein] (PMID 15297429)
- Resveratrol inhibits the reaction [INS protein results in increased expression of HIF1A protein] (PMID 15297429)
- Resveratrol inhibits the reaction [lysophosphatidic acid results in increased expression of HIF1A protein] (PMID 17919812)
- Resveratrol inhibits the reaction [Oxygen deficiency affects the localization of HIF1A protein] (PMID 25297617)
- Resveratrol inhibits the reaction [Oxygen deficiency results in increased expression of HIF1A protein] (PMID 18674879, 20153296, 24975222)
- Resveratrol results in decreased expression of and affects the localization of HIF1A protein (PMID 25297617)
- [Resveratrol results in increased activity of SIRT1 protein] which results in increased expression of HIF1A protein (PMID 22245592)
- Resveratrol results in increased ubiquitination of and results in increased degradation of HIF1A protein (PMID 16227395)
- SIRT1 protein promotes the reaction [Resveratrol inhibits the reaction [cobaltous chloride results in increased expression of HIF1A protein]] (PMID 26174951)
- [Plant Extracts co-treated with Resveratrol] results in decreased expression of HIF3A mRNA (PMID 23557933)
- [Plant Extracts co-treated with Resveratrol] results in increased expression of HIGD1A mRNA (PMID 23557933)
- [Plant Extracts co-treated with Resveratrol] results in increased expression of HIKESHI mRNA (PMID 23557933)
- [Plant Extracts co-treated with Resveratrol] results in increased expression of HINT3 mRNA (PMID 23557933)
- [Coumestrol co-treated with Resveratrol] results in increased expression of HIRIP3 mRNA (PMID 19167446)
- [Coumestrol co-treated with Resveratrol] results in decreased expression of HIVEP1 mRNA (PMID 19167446)
- [Coumestrol co-treated with Resveratrol] results in increased expression of HJURP mRNA (PMID 19167446)
- [Plant Extracts co-treated with Resveratrol] results in decreased expression of HJV mRNA (PMID 23557933)
- [Plant Extracts co-treated with Resveratrol] results in increased expression of HLA-F mRNA (PMID 23557933)
- [Plant Extracts co-treated with Resveratrol] results in increased expression of HLTF mRNA (PMID 23557933)
- [Plant Extracts co-treated with Resveratrol] results in increased expression of HMBS mRNA (PMID 23557933)
- [Plant Extracts co-treated with Resveratrol] results in decreased expression of HMCN2 mRNA (PMID 23557933)
- [Plant Extracts co-treated with Resveratrol] results in decreased expression of HMGA1 mRNA (PMID 23557933)
- [Coumestrol co-treated with Resveratrol] results in increased expression of HMGB1 mRNA (PMID 19167446)
- [Plant Extracts co-treated with Resveratrol] results in increased expression of HMGB1 mRNA (PMID 23557933)
- Resveratrol inhibits the reaction [Glucose results in increased expression of and results in increased acetylation of HMGB1 protein] (PMID 39719253)
- Resveratrol inhibits the reaction [Glucose results in increased expression of HMGB1 mRNA] (PMID 39719253)
- SIRT1 protein promotes the reaction [Resveratrol inhibits the reaction [Glucose results in increased expression of and results in increased acetylation of HMGB1 protein]] (PMID 39719253)
- SIRT1 protein promotes the reaction [Resveratrol inhibits the reaction [Glucose results in increased expression of HMGB1 mRNA]] (PMID 39719253)
- [Plant Extracts co-treated with Resveratrol] results in increased expression of HMGB1P1 mRNA (PMID 23557933)
- [Coumestrol co-treated with Resveratrol] results in increased expression of HMGB2 mRNA (PMID 19167446)
- [Plant Extracts co-treated with Resveratrol] results in increased expression of HMGB2 mRNA (PMID 23557933)
- [Plant Extracts co-treated with Resveratrol] results in increased expression of HMGCR mRNA (PMID 23557933)
- Resveratrol inhibits the reaction [Caffeine results in increased expression of HMGCR mRNA] (PMID 30825513)
- Resveratrol inhibits the reaction [Simvastatin results in increased expression of HMGCR mRNA] (PMID 23386644)
- Resveratrol inhibits the reaction [Simvastatin results in increased expression of HMGCR protein] (PMID 23386644)
- Resveratrol promotes the reaction [Simvastatin results in decreased activity of HMGCR protein] (PMID 23386644, 24524197)
- [Plant Extracts co-treated with Resveratrol] results in increased expression of HMGCS1 mRNA (PMID 23557933)
- Resveratrol inhibits the reaction [Caffeine results in increased expression of HMGCS1 mRNA] (PMID 30825513)
- [Plant Extracts co-treated with Resveratrol] results in increased expression of HMGN1 mRNA (PMID 23557933)
- [Coumestrol co-treated with Resveratrol] results in increased expression of HMMR mRNA (PMID 19167446)
- 1H-(1,2,4)oxadiazolo(4,3-a)quinoxalin-1-one inhibits the reaction [Resveratrol results in increased expression of HMOX1 mRNA] (PMID 24041027)
- 1H-(1,2,4)oxadiazolo(4,3-a)quinoxalin-1-one inhibits the reaction [Resveratrol results in increased expression of HMOX1 protein] (PMID 24041027)
- 3-(4-methylphenylsulfonyl)-2-propenenitrile inhibits the reaction [Resveratrol results in increased expression of HMOX1 mRNA] (PMID 15588712)
- 3-(4-methylphenylsulfonyl)-2-propenenitrile inhibits the reaction [Resveratrol results in increased expression of HMOX1 protein] (PMID 15588712)
- Ascorbic Acid inhibits the reaction [Resveratrol results in increased expression of HMOX1 mRNA] (PMID 21199573)
- Ascorbic Acid inhibits the reaction [Resveratrol results in increased expression of HMOX1 protein] (PMID 21199573)
- Cycloheximide inhibits the reaction [Resveratrol results in increased expression of HMOX1 mRNA] (PMID 15588712)
- Cycloheximide inhibits the reaction [Resveratrol results in increased expression of HMOX1 protein] (PMID 15588712)
- Dactinomycin inhibits the reaction [Resveratrol results in increased expression of HMOX1 mRNA] (PMID 15588712)
- HMOX1 mutant form inhibits the reaction [Resveratrol results in increased expression of NDUFB8 protein] (PMID 24041027)
- HMOX1 mutant form inhibits the reaction [Resveratrol results in increased expression of NRF1 mRNA] (PMID 24041027)
- HMOX1 mutant form inhibits the reaction [Resveratrol results in increased expression of PPARGC1A mRNA] (PMID 24041027)
- HMOX1 mutant form inhibits the reaction [Resveratrol results in increased expression of UQCRC1 protein] (PMID 24041027)
- HMOX1 promoter mutant form results in decreased susceptibility to Resveratrol (PMID 15588712)
- [IL1A protein co-treated with TNF protein co-treated with IFNG protein co-treated with Resveratrol] results in increased expression of HMOX1 mRNA (PMID 27818126)
- [Lipopolysaccharides co-treated with Resveratrol] results in increased expression of HMOX1 protein (PMID 26497626)
- Mesalamine inhibits the reaction [[IL1A protein co-treated with TNF protein co-treated with IFNG protein co-treated with Resveratrol] results in increased expression of HMOX1 mRNA] (PMID 27818126)
- NFE2L2 protein affects the reaction [Resveratrol affects the reaction [Pyruvaldehyde affects the expression of HMOX1 protein]] (PMID 22917016)
- NFE2L2 protein affects the reaction [Resveratrol results in increased expression of HMOX1 mRNA] (PMID 20418481)
- PIK 75 inhibits the reaction [[Lipopolysaccharides co-treated with Resveratrol] results in increased expression of HMOX1 protein] (PMID 26497626)
- Resveratrol affects the reaction [Pyruvaldehyde affects the expression of HMOX1 protein] (PMID 22917016)
- [Resveratrol co-treated with hydroquinone] results in increased expression of HMOX1 protein (PMID 32334435)
- Resveratrol inhibits the reaction [HMOX1 protein results in increased expression of MMP2 protein] (PMID 20461740)
- Resveratrol inhibits the reaction [HMOX1 protein results in increased expression of MMP9 protein] (PMID 20461740)
- Resveratrol inhibits the reaction [HMOX1 protein results in increased expression of SOD2 mRNA] (PMID 10942521)
- Resveratrol inhibits the reaction [Oxygen deficiency results in increased expression of HMOX1 mRNA] (PMID 23452621)
- Resveratrol inhibits the reaction [Rotenone results in decreased expression of HMOX1 protein] (PMID 24451142)
- Resveratrol promotes the reaction [hydroquinone results in increased expression of HMOX1 mRNA] (PMID 32334435)
- Resveratrol promotes the reaction [Paraquat results in increased expression of HMOX1 mRNA] (PMID 22493042)
- [Resveratrol results in decreased phosphorylation of NFKBIA protein] which results in decreased expression of HMOX1 (PMID 15588712)
- [Resveratrol results in increased activity of NFE2L2 protein] which results in increased expression of HMOX1 mRNA (PMID 20418481)
- [Resveratrol results in increased phosphorylation of and results in increased degradation of NFKBIA protein] which results in increased expression of HMOX1 (PMID 15588712)
- tin protoporphyrin IX promotes the reaction [Resveratrol results in increased expression of HMOX1 protein] (PMID 16198371)
- Tosylphenylalanyl Chloromethyl Ketone inhibits the reaction [Resveratrol results in increased expression of HMOX1 mRNA] (PMID 15588712)
- Tosylphenylalanyl Chloromethyl Ketone inhibits the reaction [Resveratrol results in increased expression of HMOX1 protein] (PMID 15588712)
- [Plant Extracts co-treated with Resveratrol] results in decreased expression of HMX3 mRNA (PMID 23557933)
- [Plant Extracts co-treated with Resveratrol] results in increased expression of HNMT mRNA (PMID 23557933)
- [Plant Extracts co-treated with Resveratrol] results in increased expression of HNRNPA1 mRNA (PMID 23557933)
- [Plant Extracts co-treated with Resveratrol] results in increased expression of HNRNPA2B1 mRNA (PMID 23557933)
- [Plant Extracts co-treated with Resveratrol] results in increased expression of HNRNPA3 mRNA (PMID 23557933)
- [Plant Extracts co-treated with Resveratrol] results in increased expression of HNRNPAB mRNA (PMID 23557933)
- [Plant Extracts co-treated with Resveratrol] results in decreased expression of HNRNPC mRNA (PMID 23557933)
- [Plant Extracts co-treated with Resveratrol] results in increased expression of HNRNPC mRNA (PMID 23557933)
- [Plant Extracts co-treated with Resveratrol] results in decreased expression of HNRNPCL1 mRNA (PMID 23557933)
- [Plant Extracts co-treated with Resveratrol] results in increased expression of HNRNPH1 mRNA (PMID 23557933)
- [Plant Extracts co-treated with Resveratrol] results in increased expression of HNRNPH2 mRNA (PMID 23557933)
- [Plant Extracts co-treated with Resveratrol] results in increased expression of HNRNPH3 mRNA (PMID 23557933)
- [Plant Extracts co-treated with Resveratrol] results in increased expression of HNRNPM mRNA (PMID 23557933)
- [Plant Extracts co-treated with Resveratrol] results in increased expression of HNRNPR mRNA (PMID 23557933)
- [Plant Extracts co-treated with Resveratrol] results in increased expression of HNRNPU mRNA (PMID 23557933)
- [Plant Extracts co-treated with Resveratrol] results in increased expression of HNRNPUL2 mRNA (PMID 23557933)
- [Plant Extracts co-treated with Resveratrol] results in increased expression of HOOK1 mRNA (PMID 23557933)
- [Plant Extracts co-treated with Resveratrol] results in increased expression of HOOK3 mRNA (PMID 23557933)
- [Plant Extracts co-treated with Resveratrol] results in decreased expression of HOXA1 mRNA (PMID 23557933)
- [Plant Extracts co-treated with Resveratrol] results in decreased expression of HOXA13 mRNA (PMID 23557933)
- [Plant Extracts co-treated with Resveratrol] results in decreased expression of HOXA3 mRNA (PMID 23557933)
- [Plant Extracts co-treated with Resveratrol] results in decreased expression of HOXB1 mRNA (PMID 23557933)
- [Plant Extracts co-treated with Resveratrol] results in decreased expression of HOXB5 mRNA (PMID 23557933)
- [Plant Extracts co-treated with Resveratrol] results in decreased expression of HOXB6 mRNA (PMID 23557933)
- [Lipopolysaccharides co-treated with Resveratrol] results in decreased expression of HOXB9 mRNA (PMID 26667767)
- [Coumestrol co-treated with Resveratrol] results in increased expression of HOXC6 mRNA (PMID 19167446)
- [Plant Extracts co-treated with Resveratrol] results in decreased expression of HOXC8 mRNA (PMID 23557933)
- [Plant Extracts co-treated with Resveratrol] results in decreased expression of HOXD1 mRNA (PMID 23557933)
- [Plant Extracts co-treated with Resveratrol] results in decreased expression of HOXD11 mRNA (PMID 23557933)
- [Plant Extracts co-treated with Resveratrol] results in decreased expression of HOXD12 mRNA (PMID 23557933)
- [Plant Extracts co-treated with Resveratrol] results in decreased expression of HOXD13 mRNA (PMID 23557933)
- [Plant Extracts co-treated with Resveratrol] results in decreased expression of HPCA mRNA (PMID 23557933)
- [Plant Extracts co-treated with Resveratrol] results in decreased expression of HPCAL1 mRNA (PMID 23557933)
- [Plant Extracts co-treated with Resveratrol] results in decreased expression of HPD mRNA (PMID 23557933)
- [Plant Extracts co-treated with Resveratrol] results in increased expression of HPF1 mRNA (PMID 23557933)
- [Plant Extracts co-treated with Resveratrol] results in decreased expression of HPN mRNA (PMID 23557933)
- [Coumestrol co-treated with Resveratrol] results in increased expression of HPRT1 mRNA (PMID 19167446)
- [Plant Extracts co-treated with Resveratrol] results in increased expression of HPS3 mRNA (PMID 23557933)
- [Plant Extracts co-treated with Resveratrol] results in increased expression of HPSE mRNA (PMID 23557933)
- [Plant Extracts co-treated with Resveratrol] results in decreased expression of HPSE2 mRNA (PMID 23557933)
- [Plant Extracts co-treated with Resveratrol] results in decreased expression of HR mRNA (PMID 23557933)
- HRAS protein promotes the reaction [Resveratrol results in increased activity of MAPK1 protein] (PMID 11889192)
- HRAS protein promotes the reaction [Resveratrol results in increased activity of MAPK3 protein] (PMID 11889192)
- HRAS protein promotes the reaction [Resveratrol results in increased expression of and results in increased phosphorylation of TP53 protein] (PMID 11889192)
- HRAS protein promotes the reaction [Resveratrol results in increased expression of TP53 mRNA] (PMID 11889192)
- HRAS protein promotes the reaction [Resveratrol results in increased phosphorylation of and results in increased localization of and results in increased activity of MAPK1 protein] (PMID 11889192)
- HRAS protein promotes the reaction [Resveratrol results in increased phosphorylation of and results in increased localization of and results in increased activity of MAPK3 protein] (PMID 11889192)
- HRAS protein promotes the reaction [TP53 protein results in increased susceptibility to Resveratrol] (PMID 11889192)
- Resveratrol inhibits the reaction [Lipopolysaccharides results in increased expression of HRG mRNA] (PMID 26667767)
- [Plant Extracts co-treated with Resveratrol] results in decreased expression of HRH1 mRNA (PMID 23557933)
- [Plant Extracts co-treated with Resveratrol] results in decreased expression of HS3ST1 mRNA (PMID 23557933)
- [Plant Extracts co-treated with Resveratrol] results in decreased expression of HS3ST2 mRNA (PMID 23557933)
- [Plant Extracts co-treated with Resveratrol] results in decreased expression of HS3ST4 mRNA (PMID 23557933)
- [Plant Extracts co-treated with Resveratrol] results in decreased expression of HS3ST6 mRNA (PMID 23557933)
- [Plant Extracts co-treated with Resveratrol] results in increased expression of HSBP1 mRNA (PMID 23557933)
- [Plant Extracts co-treated with Resveratrol] results in decreased expression of HSD11B2 mRNA (PMID 23557933)
- [Plant Extracts co-treated with Resveratrol] results in decreased expression of HSD17B1 mRNA (PMID 23557933)
- [Plant Extracts co-treated with Resveratrol] results in increased expression of HSD17B12 mRNA (PMID 23557933)
- [Plant Extracts co-treated with Resveratrol] results in increased expression of HSD17B4 mRNA (PMID 23557933)
- [Plant Extracts co-treated with Resveratrol] results in decreased expression of HSD3B7 mRNA (PMID 23557933)
- [Plant Extracts co-treated with Resveratrol] results in increased expression of HSDL2 mRNA (PMID 23557933)
- Resveratrol inhibits the reaction [Cadmium Chloride results in decreased phosphorylation of HSF1 protein] (PMID 24412756)
- Resveratrol inhibits the reaction [sodium arsenite results in decreased phosphorylation of HSF1 protein] (PMID 24412756)
- Resveratrol results in decreased localization of and results in decreased activity of HSF1 protein (PMID 18429957)
- [Plant Extracts co-treated with Resveratrol] results in decreased expression of HSP90AB5P mRNA (PMID 23557933)
- [Coumestrol co-treated with Resveratrol] results in increased expression of HSP90B1 mRNA (PMID 19167446)
- [Plant Extracts co-treated with Resveratrol] results in decreased expression of HSP90B2P mRNA (PMID 23557933)
- [Plant Extracts co-treated with Resveratrol] results in increased expression of HSP90B2P mRNA (PMID 23557933)
- [Plant Extracts co-treated with Resveratrol] results in decreased expression of HSPA12A mRNA (PMID 23557933)
- [Plant Extracts co-treated with Resveratrol] results in increased expression of HSPA14 mRNA (PMID 23557933)
- [Plant Extracts co-treated with Resveratrol] results in increased expression of HSPA4 mRNA (PMID 23557933)
- Acetylcysteine inhibits the reaction [Arsenic Trioxide promotes the reaction [Resveratrol results in increased expression of HSPA5 protein]] (PMID 26772155)
- Acetylcysteine inhibits the reaction [Resveratrol promotes the reaction [Arsenic Trioxide results in increased expression of HSPA5 protein]] (PMID 26772155)
- Acetylcysteine inhibits the reaction [Resveratrol results in increased expression of HSPA5 protein] (PMID 26772155)
- Arsenic Trioxide promotes the reaction [Resveratrol results in increased expression of HSPA5 protein] (PMID 26772155)
- [Plant Extracts co-treated with Resveratrol] results in increased expression of HSPA5 mRNA (PMID 23557933)
- Resveratrol inhibits the reaction [[Adenosine Triphosphate co-treated with Lipopolysaccharides] results in increased expression of HSPA5 mRNA] (PMID 24149798)
- Resveratrol inhibits the reaction [[Adenosine Triphosphate co-treated with Lipopolysaccharides] results in increased expression of HSPA5 protein] (PMID 24149798)
- Resveratrol inhibits the reaction [Ethanol results in increased expression of HSPA5 protein] (PMID 24224909)
- Resveratrol promotes the reaction [Arsenic Trioxide results in increased expression of HSPA5 protein] (PMID 26772155)
- [Plant Extracts co-treated with Resveratrol] results in increased expression of HSPA9 mRNA (PMID 23557933)
- Resveratrol inhibits the reaction [Glucose results in increased expression of HSPA9 protein] (PMID 24218232)
- [Plant Extracts co-treated with Resveratrol] results in decreased expression of HSPB1 mRNA (PMID 23557933)
- [Resveratrol results in decreased expression of HSPB1 protein] which results in increased susceptibility to Doxorubicin (PMID 23724044)
- Resveratrol results in increased expression of and results in increased phosphorylation of HSPB1 protein (PMID 22349766)
- [Plant Extracts co-treated with Resveratrol] results in decreased expression of HSPB6 mRNA (PMID 23557933)
- [Plant Extracts co-treated with Resveratrol] results in decreased expression of HSPB7 mRNA (PMID 23557933)
- [Plant Extracts co-treated with Resveratrol] results in decreased expression of HSPB9 mRNA (PMID 23557933)
- [Plant Extracts co-treated with Resveratrol] results in increased expression of HSPBAP1 mRNA (PMID 23557933)
- [Plant Extracts co-treated with Resveratrol] results in decreased expression of HSPG2 mRNA (PMID 23557933)
- [Plant Extracts co-treated with Resveratrol] results in increased expression of HSPH1 mRNA (PMID 23557933)
- [Plant Extracts co-treated with Resveratrol] results in increased expression of HTATSF1 mRNA (PMID 23557933)
- [Plant Extracts co-treated with Resveratrol] results in decreased expression of HTR1B mRNA (PMID 23557933)
- [Plant Extracts co-treated with Resveratrol] results in decreased expression of HTR1D mRNA (PMID 23557933)
- [Plant Extracts co-treated with Resveratrol] results in decreased expression of HTR1E mRNA (PMID 23557933)
- [Plant Extracts co-treated with Resveratrol] results in decreased expression of HTR3E mRNA (PMID 23557933)
- [Plant Extracts co-treated with Resveratrol] results in decreased expression of HTR6 mRNA (PMID 23557933)
- [Plant Extracts co-treated with Resveratrol] results in decreased expression of HYAL1 mRNA (PMID 23557933)
- [Plant Extracts co-treated with Resveratrol] results in decreased expression of HYAL3 mRNA (PMID 23557933)
- [Plant Extracts co-treated with Resveratrol] results in decreased expression of HYDIN mRNA (PMID 23557933)
- [Lipopolysaccharides co-treated with Resveratrol] results in increased expression of HYKK mRNA (PMID 26667767)
- [Coumestrol co-treated with Resveratrol] results in increased expression of HYLS1 mRNA (PMID 19167446)
- [Plant Extracts co-treated with Resveratrol] results in increased expression of IARS1 mRNA (PMID 23557933)
- [Plant Extracts co-treated with Resveratrol] results in increased expression of IARS2 mRNA (PMID 23557933)
- [Plant Extracts co-treated with Resveratrol] results in increased expression of IBTK mRNA (PMID 23557933)
- 3-methyladenine inhibits the reaction [Resveratrol inhibits the reaction [TNF protein results in increased expression of ICAM1 protein]] (PMID 24145604)
- 6-chloro-2,3,4,9-tetrahydro-1H-carbazole-1-carboxamide inhibits the reaction [Resveratrol inhibits the reaction [TNF protein results in increased expression of ICAM1 protein]] (PMID 24145604)
- Chloroquine inhibits the reaction [Resveratrol inhibits the reaction [TNF protein results in increased expression of ICAM1 protein]] (PMID 24145604)
- garcinol inhibits the reaction [Resveratrol promotes the reaction [TNF protein results in increased expression of ICAM1 mRNA]] (PMID 22748497)
- Niacinamide inhibits the reaction [Resveratrol inhibits the reaction [TNF protein results in increased expression of ICAM1 protein]] (PMID 24145604)
- parthenolide inhibits the reaction [Resveratrol promotes the reaction [TNF protein results in increased expression of ICAM1 mRNA]] (PMID 22748497)
- parthenolide inhibits the reaction [Resveratrol results in increased expression of ICAM1 mRNA] (PMID 22748497)
- [Resveratrol affects the localization of RELA protein] inhibits the reaction [Glucose results in increased expression of ICAM1 mRNA] (PMID 24436987, 24513509)
- [Resveratrol affects the localization of RELA protein] inhibits the reaction [Glucose results in increased expression of ICAM1 protein] (PMID 24436987, 24513509)
- Resveratrol inhibits the reaction [Glucose results in increased expression of ICAM1] (PMID 22074828)
- Resveratrol inhibits the reaction [Glucose results in increased expression of ICAM1 mRNA] (PMID 24436987)
- Resveratrol inhibits the reaction [Glucose results in increased expression of ICAM1 protein] (PMID 24436987)
- Resveratrol inhibits the reaction [Lipopolysaccharides results in increased expression of ICAM1 protein] (PMID 12615669, 9846848)
- Resveratrol inhibits the reaction [TNF protein results in increased expression of ICAM1 mRNA] (PMID 16973825)
- Resveratrol inhibits the reaction [TNF protein results in increased expression of ICAM1 protein] (PMID 24145604, 9846848)
- Resveratrol promotes the reaction [TNF protein results in increased expression of ICAM1 mRNA] (PMID 22748497)
- Resveratrol promotes the reaction [TNF protein results in increased expression of ICAM1 protein] (PMID 22748497)
- SIRT1 protein affects the reaction [Resveratrol inhibits the reaction [TNF protein results in increased expression of ICAM1 protein]] (PMID 24145604)
- [Plant Extracts co-treated with Resveratrol] results in increased expression of ICAM2 mRNA (PMID 23557933)
- [Plant Extracts co-treated with Resveratrol] results in increased expression of ICAM3 mRNA (PMID 23557933)
- [Plant Extracts co-treated with Resveratrol] results in increased expression of ICE1 mRNA (PMID 23557933)
- [Plant Extracts co-treated with Resveratrol] results in increased expression of ICE2 mRNA (PMID 23557933)
- [Plant Extracts co-treated with Resveratrol] results in increased expression of ICMT mRNA (PMID 23557933)
- Resveratrol inhibits the reaction [Lipopolysaccharides results in increased expression of ID1 mRNA] (PMID 26667767)
- [Coumestrol co-treated with Resveratrol] results in decreased expression of ID3 mRNA (PMID 19167446)
- [Plant Extracts co-treated with Resveratrol] results in increased expression of IDH1 mRNA (PMID 23557933)
- Resveratrol inhibits the reaction [tert-Butylhydroperoxide results in decreased activity of IDH2 protein] (PMID 25522270)
- SIRT3 mutant form inhibits the reaction [Resveratrol inhibits the reaction [tert-Butylhydroperoxide results in decreased activity of IDH2 protein]] (PMID 25522270)
- [Coumestrol co-treated with Resveratrol] results in decreased expression of IDS mRNA (PMID 19167446)
- [Lipopolysaccharides co-treated with Resveratrol] results in decreased expression of IER3 mRNA (PMID 26667767)
- [Plant Extracts co-treated with Resveratrol] results in decreased expression of IER3 mRNA (PMID 23557933)
- [Plant Extracts co-treated with Resveratrol] results in increased expression of IER3IP1 mRNA (PMID 23557933)
- [Plant Extracts co-treated with Resveratrol] results in decreased expression of IER5L mRNA (PMID 23557933)
- [Plant Extracts co-treated with Resveratrol] results in decreased expression of IFI27L1 mRNA (PMID 23557933)
- [Plant Extracts co-treated with Resveratrol] results in decreased expression of IFI35 mRNA (PMID 23557933)
- [Plant Extracts co-treated with Resveratrol] results in increased expression of IFI35 mRNA (PMID 23557933)
- [Plant Extracts co-treated with Resveratrol] results in increased expression of IFI44 mRNA (PMID 23557933)
- [Lipopolysaccharides co-treated with Resveratrol] results in decreased expression of IFI6 mRNA (PMID 26667767)
- [Plant Extracts co-treated with Resveratrol] results in increased expression of IFIH1 mRNA (PMID 23557933)
- [Plant Extracts co-treated with Resveratrol] results in decreased expression of IFITM1 mRNA (PMID 23557933)
- [Plant Extracts co-treated with Resveratrol] results in decreased expression of IFITM5 mRNA (PMID 23557933)
